MNXR207057: reaction in the MetaNetX namespace

Reaction: PMF (MNXM01) [side 1] + Tyrosyl-Phenylalanyl-Tyrosine (MNXM1560795) [side 1] = PMF (MNXM01) [side 2] + Tyrosyl-Phenylalanyl-Tyrosine (MNXM1560795) [side 2]
Mass and charge balanced. Transport between compartments.
Compounds:
- PMF (MNXM01; mnx:PMF), H, charge 1, SMILES [H+]
- Tyrosyl-Phenylalanyl-Tyrosine (MNXM1560795; vmhM:tyrphetyr), C27H29N3O6, charge 0, SMILES NC(CC1=CC=C(O)C=C1)C(O)=NC(CC1=CC=CC=C1)C(O)=NC(CC1=CC=C(O)C=C1)C(=O)O

The same reaction in each source database:
- VMH TYRPHETYRt: h [extracellular] + Tyrosyl-Phenylalanyl-Tyrosine [extracellular] => h [cytosol] + Tyrosyl-Phenylalanyl-Tyrosine [cytosol]
